A compound

Properties
  Formula: C3H6O3S
  Exact mass: 122.0038
  Mol weight: 122.1429

This compound is 1,3-Propane sultone.
KEGG compound C19296

Cross-references
  CAS: 1120-71-4
  PubChem: 124489968
  ChEBI: 82370
